Chorismate biosynthesis in Burkholderia mallei (strain ATCC 23344)

Class: Metabolic intermediate biosynthesis

Sub-pathway: chorismate from D-erythrose 4-phosphate and phosphoenolpyruvate
Step 2 of 7: 3-dehydroquinate synthase, gene aroB (BMA2746), UniProt Q62GB0, EC 4.2.3.4
  7-phospho-2-dehydro-3-deoxy-D-arabino-heptonate = 3-dehydroquinate + phosphate [RHEA:21968]
  Cofactors: Co(2+), Zn(2+), NAD(+)
  Location: Cytoplasm
  Evidence for the pathway: by sequence model
Step 5 of 7: Shikimate kinase, gene aroK (BMA2747), UniProt Q62GA9, EC 2.7.1.71
  shikimate + ATP = 3-phosphoshikimate + ADP + H(+) [RHEA:13121]
  Cofactors: Mg(2+)
  Location: Cytoplasm
  Function: Catalyzes the specific phosphorylation of the 3-hydroxyl group of shikimic acid using ATP as a cosubstrate.
  Evidence for the pathway: by sequence model
Step 7 of 7: Chorismate synthase, gene aroC (BMA0946), UniProt Q62KU7, EC 4.2.3.5
  5-O-(1-carboxyvinyl)-3-phosphoshikimate = chorismate + phosphate [RHEA:21020]
  Cofactors: FMNH2
  Function: Catalyzes the anti-1,4-elimination of the C-3 phosphate and the C-6 proR hydrogen from 5-enolpyruvylshikimate-3-phosphate (EPSP) to yield chorismate, which is the branch point compound that serves as the starting substrate for the three terminal pathways of aromatic amino acid biosynthesis. This reaction introduces a second double bond into the aromatic ring system.
  Evidence for the pathway: by sequence model
